Organism: Homo sapiens

Components:
1. TNRC6A (Trinucleotide repeat-containing gene 6A protein, UniProt Q8NDV7)
2. AGO3 (Protein argonaute-3, UniProt Q9H9G7)
3. AGO4 (Protein argonaute-4, UniProt Q9HCK5)
4. AGO2 (Protein argonaute-2, UniProt Q9UKV8)
5. AGO1 (Protein argonaute-1, UniProt Q9UL18)

EC: 3.1.26.n2
PDB structures: 5w6v
hu.MAP: huMAP3_04863.1, huMAP3_11083.1, huMAP3_02426.1, huMAP3_09102.1
Evidence: biological system reconstruction evidence based on inference from background scientific knowledge used in manual assertion (ECO:0005547)
References: PMID 28781232, PMID 37169394

Complex: miRNA RISC complex, TNRC6A variant
Complex Portal accession: CPX-8623

Incorporates one strand of a micro RNA (miRNA) and uses this as a template for recognizing complementary mRNA. During strand selection, one of the miRNA strands is selected and anchored into the AGO protein, while the other strand is unwound and targeted for degradation, a process which involved a nick created by AGO2 to which the C3PO complex (CPX-890) is recruited. Base-pairing complementation by the guide strand binds the RISC complex to its target mRNA. Binding to a perfectly complementary mRNA generally results in silencing due to endonucleolytic cleavage of the mRNA specifically by AGO2. Binding of RISC to a partially complementary mRNA results in silencing through inhibition of translation which does not require endonuclease activity.The TNRC6 scaffolding protein acts to recruit other proteins which repress the translation of the target mRNA and accelerate mRNA decay.

Properties: One TNRC6 protein can interact with up to three AGO proteins to increase dwell-time on a target mRNA and facilitate cooperativity in miRNA-mediated gene silencing. AGO can selectively bind the 5' end of one of the strands of the miRNA duplex in the binding pocket between its MID and PIWI domains, with a preference for the strand with less 5' end thermodynamic stability

Gene Ontology: RISC complex (GO:0016442); pre-miRNA binding (GO:0070883); miRNA processing (GO:0035196)